SAR1B acts as a leucine sensor and participates in the regulation of the mTOR signaling pathway by influencing the conformation of GATOR2
Advances in the basic function of the small GTPase SAR1B and its regulatory role in the biological behavior of tumor cells (Review). Qingchun Yang, et al. Mol Clin Oncol. 2026 Jan;24(1). PMC12598545, F5

SAR1B acts as a leucine sensor and participates in the regulation of the mTOR signaling pathway by influencing the conformation of GATOR2. SAR1B, secretion associated Ras related GTPase 1B; GATOR2, GAP activity towards Rags 2
